Organism: Helicobacter pylori (strain DSM 105292 / G27)

Member: Lipid-A-disaccharide synthase, gene lpxB (HPG27_821), UniProt B5Z7M7, EC 2.4.1.182
  a lipid X + a UDP-2-N,3-O-bis[(3R)-3-hydroxyacyl]-alpha-D-glucosamine = a lipid A disaccharide + UDP + H(+) [RHEA:67828]
  Evidence for the pathway: by sequence model

Pathway: LPS lipid A biosynthesis (bacterial outer membrane biogenesis) in Helicobacter pylori (strain DSM 105292 / G27).
